Possible Homo sapiens genes, matched automatically to the figure's text: ANGPT1, ANGPT2, ANGPT4, AREG, BDNF, CSF1, EFNA1, EFNA2, EFNA3, EFNA4, EFNA5, EGF, EREG, FGF1, FGF10, FGF16, FGF17, FGF18, FGF19, FGF2, FGF20, FGF21, FGF22, FGF23, FGF3, FGF4, FGF5, FGF6, FGF7, FGF8, FGF9, FLT3LG, HGF, IGF1, IGF2, INS, KITLG, NGF, NTF3, NTF4, PDGFA, PDGFB, PDGFC, PDGFD, PGF, TGFA, VEGFA, VEGFB, VEGFC, VEGFD, MAPK8, MAPK9, MAPK10, FOS, FOSB, JUN, JUNB, JUND, CRK, MAPK14, MAPK1, AIMP2, GRAP2, AHSA1, POLDIP2, MAPK11, MAPK12, MAPK13, CDKN1A, TCEAL1, NSG1, H3P16, IFI27, PSMD9, ZNRD2, DCTN6, TMED7, H3P23, BCL2L11

Caption: Natural products induced apoptosis through MAPK pathway. (1) Tetramethylpyrazine, (2) emodin, (3) quercetin, (4) Deoxypodophyllotoxin.
Paper: Promoting Apoptosis, a Promising Way to Treat Breast Cancer With Natural Products: A Comprehensive Review. Lie Yuan, et al. Front Pharmacol. 2021;12:801662. PMC8836889, F4
Pathway figure: Promoting Apoptosis, a Promising Way to Treat Breast Cancer With Natural Products: A Comprehensive Review
